UDP-N-acetyl-alpha-D-muramoyl-L-alanyl-gamma-D-glutamyl-meso-2,6-diaminopimeloyl-D-alanyl-D-lactate (cpd46175) in ModelSEED biochemistry

formula C41H60N8O29P2, charge -4, mass 1190.909; SMILES CC(=O)N[C@H]1[C@@H](OP(=O)([O-])OP(=O)([O-])OC[C@H]2O[C@@H](n3ccc(=O)[nH]c3=O)[C@H](O)[C@@H]2O)O[C@H](CO)[C@@H](O)[C@@H]1O[C@H](C)C(=O)N[C@@H](C)C(=O)N[C@H](CCC(=O)N[C@@H](CCC[C@@H]([NH3+])C(=O)[O-])C(=O)N[C@H](C)C(=O)O[C@H](C)C(=O)[O-])C(=O)[O-]; InChIKey VSLSOBWWVNOTRU-BDOUOXQFSA-J

MetaCyc CPD-24846

Formed in:
- ATP + UDP-N-acetylmuramoyl-L-alanyl-D-gamma-glutamyl-meso-2-6-diaminopimelate + D-Alanyl-(R)-lactate <=> ADP + Phosphate + H+ + UDP-N-acetyl-alpha-D-muramoyl-L-alanyl-gamma-D-glutamyl-meso-2,6-diaminopimeloyl-D-alanyl-D-lactate (rxn60487)
Consumed in:
- di-trans,poly-cis-Undecaprenyl phosphate + UDP-N-acetyl-alpha-D-muramoyl-L-alanyl-gamma-D-glutamyl-meso-2,6-diaminopimeloyl-D-alanyl-D-lactate <=> UMP + Und-PP-MurNAc-L-Ala-gamma-D-Glu-meso-DAP-D-Ala-D-Lac (rxn57997)